RGS20: innate immunity interactions
Curated in InnateDB. Organism: Homo sapiens.

- AQP1 interacts with RGS20 (physical association). two hybrid, PMID 25416956
- FASLG interacts with RGS20 (physical association). two hybrid, PMID 25416956